Reaction: H+ + NADPH + 21-Dehydro-11-deoxycortisol <-> NADP+ + 11-Deoxycortisol (SABIO-RK)

Ovis aries: 21-hydroxysteroid dehydrogenase (NADP+) (EC 1.1.1.151). Source: The 21-Hydroxysteroid Dehydrogenases of Liver. A NICOTINAMIDE ADENINE DINUCLEOTIDE PHOSPHATE DEHYDROGENASE AND TWO NICOTINAMIDE ADENINE DINUCLEOTIDE DEHYDROGENASES (PMID 14253469).
  - 21-Dehydro-11-deoxycortisol + NADPH + H+ => 11-Deoxycortisol + NADP+; tissue liver; rate law Michaelis-Menten; pH 5.9, 30 °C; kcat 0.001065 s^-1, Km(21-Dehydro-11-deoxycortisol) 0.000137 M, concentration(unknown compound) 0.019 mg/ml, concentration(NADPH) 0.00018 M, concentration(21-Dehydro-11-deoxycortisol) 8.7e-05 to 0.000697 M